Heterotrimeric GPCR signaling pathway (through G alpha i and pertussis toxin) ( GPCR signaling (pertussis toxin) ) (part 11 of 13)
Source: INOH, through Pathway Commons. Organism: Homo sapiens.
The pairs below are inferred automatically from reactions and complexes. Any citations are for those, not for the pair itself. Where INOH names a whole class, such as kinases, every member is listed, tested or not.

Network:
- Found in complexes with one another: GRM2, SST [PMID 14734786].
- Found in complexes with one another: GRM2, TAC1 [PMID 14734786].
- Found in complexes with one another: GRM2, TAC3 [PMID 14734786].
- Found in complexes with one another: GRM2, TGFA [PMID 14734786].
- Found in complexes with one another: GRM2, TGFB1 [PMID 14734786].
- Found in complexes with one another: GRM2, TGFB2 [PMID 14734786].
- Found in complexes with one another: GRM2, TGFB3 [PMID 14734786].
- Found in complexes with one another: GRM2, THPO [PMID 14734786].
- Found in complexes with one another: GRM2, TNF [PMID 14734786].
- Found in complexes with one another: GRM2, TNFSF10 [PMID 14734786].
- Found in complexes with one another: GRM2, TRH [PMID 14734786].
- Found in complexes with one another: GRM2, TSHB [PMID 14734786].
- Found in complexes with one another: GRM2, TXLNA [PMID 14734786].
- Found in complexes with one another: GRM2, VEGFA [PMID 14734786].
- Found in complexes with one another: GRM2, VEGFB [PMID 14734786].
- Found in complexes with one another: GRM2, VEGFC [PMID 14734786].
- Found in complexes with one another: GRM2, VEGFD [PMID 14734786].
- Found in complexes with one another: GRM2, VIP [PMID 14734786].
- Found in complexes with one another: GRM2, WNT1 [PMID 14734786].
- Found in complexes with one another: GRM2, WNT10A [PMID 14734786].
- Found in complexes with one another: GRM2, WNT10B [PMID 14734786].
- Found in complexes with one another: GRM2, WNT11 [PMID 14734786].
- Found in complexes with one another: GRM2, WNT16 [PMID 14734786].
- Found in complexes with one another: GRM2, WNT2 [PMID 14734786].
- Found in complexes with one another: GRM2, WNT2B [PMID 14734786].
- Found in complexes with one another: GRM2, WNT3 [PMID 14734786].
- Found in complexes with one another: GRM2, WNT3A [PMID 14734786].
- Found in complexes with one another: GRM2, WNT4 [PMID 14734786].
- Found in complexes with one another: GRM2, WNT5A [PMID 14734786].
- Found in complexes with one another: GRM2, WNT5B [PMID 14734786].
- Found in complexes with one another: GRM2, WNT6 [PMID 14734786].
- Found in complexes with one another: GRM2, WNT7A [PMID 14734786].
- Found in complexes with one another: GRM2, WNT7B [PMID 14734786].
- Found in complexes with one another: GRM2, WNT8A [PMID 14734786].
- Found in complexes with one another: GRM2, WNT8B [PMID 14734786].
- Found in complexes with one another: GRM2, WNT9A [PMID 14734786].
- Found in complexes with one another: GRM2, WNT9B [PMID 14734786].
- Found in complexes with one another: GNAI1, GNB3, GNGT2, GRM3 [PMID 14734786].
- Found in complexes with one another: GNAI2, GNB5, GRM3 [PMID 14734786].
- Found in complexes with one another: AGT, GRM3 [PMID 14734786].
- Found in complexes with one another: AREG, GRM3 [PMID 14734786].
- Found in complexes with one another: AVP, GRM3 [PMID 14734786].
- Found in complexes with one another: BDNF, GRM3 [PMID 14734786].
- Found in complexes with one another: BMP10, GRM3 [PMID 14734786].
- Found in complexes with one another: BMP15, GRM3 [PMID 14734786].
- Found in complexes with one another: BMP2, GRM3 [PMID 14734786].
- Found in complexes with one another: BMP3, GRM3 [PMID 14734786].
- Found in complexes with one another: BMP4, GRM3 [PMID 14734786].
- Found in complexes with one another: BMP5, GRM3 [PMID 14734786].
- Found in complexes with one another: BMP6, GRM3 [PMID 14734786].
- Found in complexes with one another: BMP7, GRM3 [PMID 14734786].
- Found in complexes with one another: BMP8B, GRM3 [PMID 14734786].
- Found in complexes with one another: BTC, GRM3 [PMID 14734786].
- Found in complexes with one another: CALCA, GRM3 [PMID 14734786].
- Found in complexes with one another: CALCB, GRM3 [PMID 14734786].
- Found in complexes with one another: CCK, GRM3 [PMID 14734786].
- Found in complexes with one another: CD40LG, GRM3 [PMID 14734786].
- Found in complexes with one another: CD80, GRM3 [PMID 14734786].
- Found in complexes with one another: CD86, GRM3 [PMID 14734786].
- Found in complexes with one another: CGA, GRM3 [PMID 14734786].
- Found in complexes with one another: CRH, GRM3 [PMID 14734786].
- Found in complexes with one another: CSF2, GRM3 [PMID 14734786].
- Found in complexes with one another: CSF3, GRM3 [PMID 14734786].
- Found in complexes with one another: CXCL8, GRM3 [PMID 14734786].
- Found in complexes with one another: DBI, GRM3 [PMID 14734786].
- Found in complexes with one another: DHH, GRM3 [PMID 14734786].
- Found in complexes with one another: DLL1, GRM3 [PMID 14734786].
- Found in complexes with one another: DLL3, GRM3 [PMID 14734786].
- Found in complexes with one another: DLL4, GRM3 [PMID 14734786].
- Found in complexes with one another: EDN1, GRM3 [PMID 14734786].
- Found in complexes with one another: EDN2, GRM3 [PMID 14734786].
- Found in complexes with one another: EDN3, GRM3 [PMID 14734786].
- Found in complexes with one another: EGF, GRM3 [PMID 14734786].
- Found in complexes with one another: EPO, GRM3 [PMID 14734786].
- Found in complexes with one another: EREG, GRM3 [PMID 14734786].
- Found in complexes with one another: FASLG, GRM3 [PMID 14734786].
- Found in complexes with one another: FGF1, GRM3 [PMID 14734786].
- Found in complexes with one another: FGF10, GRM3 [PMID 14734786].
- Found in complexes with one another: FGF11, GRM3 [PMID 14734786].
- Found in complexes with one another: FGF13, GRM3 [PMID 14734786].
- Found in complexes with one another: FGF14, GRM3 [PMID 14734786].
- Found in complexes with one another: FGF16, GRM3 [PMID 14734786].
- Found in complexes with one another: FGF17, GRM3 [PMID 14734786].
- Found in complexes with one another: FGF18, GRM3 [PMID 14734786].
- Found in complexes with one another: FGF19, GRM3 [PMID 14734786].
- Found in complexes with one another: FGF2, GRM3 [PMID 14734786].
- Found in complexes with one another: FGF20, GRM3 [PMID 14734786].
- Found in complexes with one another: FGF21, GRM3 [PMID 14734786].
- Found in complexes with one another: FGF22, GRM3 [PMID 14734786].
- Found in complexes with one another: FGF23, GRM3 [PMID 14734786].
- Found in complexes with one another: FGF3, GRM3 [PMID 14734786].
- Found in complexes with one another: FGF4, GRM3 [PMID 14734786].
- Found in complexes with one another: FGF5, GRM3 [PMID 14734786].
- Found in complexes with one another: FGF6, GRM3 [PMID 14734786].
- Found in complexes with one another: FGF7, GRM3 [PMID 14734786].
- Found in complexes with one another: FGF8, GRM3 [PMID 14734786].
- Found in complexes with one another: FGF9, GRM3 [PMID 14734786].
- Found in complexes with one another: FSHB, GRM3 [PMID 14734786].
- Found in complexes with one another: GAL, GRM3 [PMID 14734786].
- Found in complexes with one another: GAST, GRM3 [PMID 14734786].
- Found in complexes with one another: GCG, GRM3 [PMID 14734786].
- Found in complexes with one another: GDF10, GRM3 [PMID 14734786].
- Found in complexes with one another: GDF11, GRM3 [PMID 14734786].
- Found in complexes with one another: GDF2, GRM3 [PMID 14734786].
- Found in complexes with one another: GDF3, GRM3 [PMID 14734786].
- Found in complexes with one another: GDF5, GRM3 [PMID 14734786].
- Found in complexes with one another: GDF6, GRM3 [PMID 14734786].
- Found in complexes with one another: GDF7, GRM3 [PMID 14734786].
- Found in complexes with one another: GDF9, GRM3 [PMID 14734786].
- Found in complexes with one another: GDNF, GRM3 [PMID 14734786].
- Found in complexes with one another: GH1, GRM3 [PMID 14734786].
- Found in complexes with one another: GHRH, GRM3 [PMID 14734786].
- Found in complexes with one another: GIP, GRM3 [PMID 14734786].
- Found in complexes with one another: GNRH1, GRM3 [PMID 14734786].
- Found in complexes with one another: GRM3, GRP [PMID 14734786].
- Found in complexes with one another: GRM3, HBEGF [PMID 14734786].
- Found in complexes with one another: GRM3, HGF [PMID 14734786].
- Found in complexes with one another: GRM3, IFNA1 [PMID 14734786].
- Found in complexes with one another: GRM3, IFNA10 [PMID 14734786].
- Found in complexes with one another: GRM3, IFNA13 [PMID 14734786].
- Found in complexes with one another: GRM3, IFNA14 [PMID 14734786].
- Found in complexes with one another: GRM3, IFNA16 [PMID 14734786].
- Found in complexes with one another: GRM3, IFNA17 [PMID 14734786].
- Found in complexes with one another: GRM3, IFNA2 [PMID 14734786].
- Found in complexes with one another: GRM3, IFNA21 [PMID 14734786].
- Found in complexes with one another: GRM3, IFNA4 [PMID 14734786].
- Found in complexes with one another: GRM3, IFNA5 [PMID 14734786].
- Found in complexes with one another: GRM3, IFNA6 [PMID 14734786].
- Found in complexes with one another: GRM3, IFNA7 [PMID 14734786].
- Found in complexes with one another: GRM3, IFNA8 [PMID 14734786].
- Found in complexes with one another: GRM3, IFNB1 [PMID 14734786].
- Found in complexes with one another: GRM3, IFNG [PMID 14734786].
- Found in complexes with one another: GRM3, IFNW1 [PMID 14734786].
- Found in complexes with one another: GRM3, IGF1 [PMID 14734786].
- Found in complexes with one another: GRM3, IGF2 [PMID 14734786].
- Found in complexes with one another: GRM3, IHH [PMID 14734786].
- Found in complexes with one another: GRM3, IL10 [PMID 14734786].
- Found in complexes with one another: GRM3, IL11 [PMID 14734786].
- Found in complexes with one another: GRM3, IL12A [PMID 14734786].
- Found in complexes with one another: GRM3, IL12B [PMID 14734786].
- Found in complexes with one another: GRM3, IL13 [PMID 14734786].
- Found in complexes with one another: GRM3, IL15 [PMID 14734786].
- Found in complexes with one another: GRM3, IL16 [PMID 14734786].
- Found in complexes with one another: GRM3, IL17A [PMID 14734786].
- Found in complexes with one another: GRM3, IL18 [PMID 14734786].
- Found in complexes with one another: GRM3, IL1A [PMID 14734786].
- Found in complexes with one another: GRM3, IL1B [PMID 14734786].
- Found in complexes with one another: GRM3, IL3 [PMID 14734786].
- Found in complexes with one another: GRM3, IL4 [PMID 14734786].
- Found in complexes with one another: GRM3, IL5 [PMID 14734786].
- Found in complexes with one another: GRM3, IL6 [PMID 14734786].
- Found in complexes with one another: GRM3, IL7 [PMID 14734786].
- Found in complexes with one another: GRM3, IL9 [PMID 14734786].
- Found in complexes with one another: GRM3, INHA [PMID 14734786].
- Found in complexes with one another: GRM3, INHBA [PMID 14734786].
- Found in complexes with one another: GRM3, INHBB [PMID 14734786].
- Found in complexes with one another: GRM3, INHBC [PMID 14734786].
- Found in complexes with one another: GRM3, INHBE [PMID 14734786].
- Found in complexes with one another: GRM3, INS [PMID 14734786].
- Found in complexes with one another: GRM3, JAG1 [PMID 14734786].
- Found in complexes with one another: GRM3, JAG2 [PMID 14734786].
- Found in complexes with one another: GRM3, KITLG [PMID 14734786].
- Found in complexes with one another: GRM3, KNG1 [PMID 14734786].
- Found in complexes with one another: GRM3, LEP [PMID 14734786].
- Found in complexes with one another: GRM3, LHB [PMID 14734786].
- Found in complexes with one another: GRM3, LIF [PMID 14734786].
- Found in complexes with one another: GRM3, LTA [PMID 14734786].
- Found in complexes with one another: GRM3, MLN [PMID 14734786].
- Found in complexes with one another: GRM3, MSTN [PMID 14734786].
- Found in complexes with one another: GRM3, NDP [PMID 14734786].
- Found in complexes with one another: GRM3, NGF [PMID 14734786].
- Found in complexes with one another: GRM3, NODAL [PMID 14734786].
- Found in complexes with one another: GRM3, NPPA [PMID 14734786].
- Found in complexes with one another: GRM3, NPY [PMID 14734786].
- Found in complexes with one another: GRM3, NRG1 [PMID 14734786].
- Found in complexes with one another: GRM3, NRG2 [PMID 14734786].
- Found in complexes with one another: GRM3, NRG3 [PMID 14734786].
- Found in complexes with one another: GRM3, NRG4 [PMID 14734786].
- Found in complexes with one another: GRM3, NTF3 [PMID 14734786].
- Found in complexes with one another: GRM3, NTF4 [PMID 14734786].
- Found in complexes with one another: GRM3, OXT [PMID 14734786].
- Found in complexes with one another: GRM3, PDGFA [PMID 14734786].
- Found in complexes with one another: GRM3, PDGFB [PMID 14734786].
- Found in complexes with one another: GRM3, POMC [PMID 14734786].
- Found in complexes with one another: GRM3, PPY [PMID 14734786].
- Found in complexes with one another: GRM3, PRL [PMID 14734786].
- Found in complexes with one another: GRM3, PRLH [PMID 14734786].
- Found in complexes with one another: GRM3, PYY [PMID 14734786].
- Found in complexes with one another: GRM3, SCT [PMID 14734786].
- Found in complexes with one another: GRM3, SHH [PMID 14734786].
- Found in complexes with one another: GRM3, SST [PMID 14734786].
- Found in complexes with one another: GRM3, TAC1 [PMID 14734786].
- Found in complexes with one another: GRM3, TAC3 [PMID 14734786].
- Found in complexes with one another: GRM3, TGFA [PMID 14734786].
- Found in complexes with one another: GRM3, TGFB1 [PMID 14734786].
- Found in complexes with one another: GRM3, TGFB2 [PMID 14734786].
- Found in complexes with one another: GRM3, TGFB3 [PMID 14734786].
- Found in complexes with one another: GRM3, THPO [PMID 14734786].
- Found in complexes with one another: GRM3, TNF [PMID 14734786].
- Found in complexes with one another: GRM3, TNFSF10 [PMID 14734786].
- Found in complexes with one another: GRM3, TRH [PMID 14734786].
- Found in complexes with one another: GRM3, TSHB [PMID 14734786].
- Found in complexes with one another: GRM3, TXLNA [PMID 14734786].
- Found in complexes with one another: GRM3, VEGFA [PMID 14734786].
- Found in complexes with one another: GRM3, VEGFB [PMID 14734786].
- Found in complexes with one another: GRM3, VEGFC [PMID 14734786].
- Found in complexes with one another: GRM3, VEGFD [PMID 14734786].
- Found in complexes with one another: GRM3, VIP [PMID 14734786].
- Found in complexes with one another: GRM3, WNT1 [PMID 14734786].
- Found in complexes with one another: GRM3, WNT10A [PMID 14734786].
- Found in complexes with one another: GRM3, WNT10B [PMID 14734786].
- Found in complexes with one another: GRM3, WNT11 [PMID 14734786].
- Found in complexes with one another: GRM3, WNT16 [PMID 14734786].
- Found in complexes with one another: GRM3, WNT2 [PMID 14734786].
- Found in complexes with one another: GRM3, WNT2B [PMID 14734786].
- Found in complexes with one another: GRM3, WNT3 [PMID 14734786].
- Found in complexes with one another: GRM3, WNT3A [PMID 14734786].
- Found in complexes with one another: GRM3, WNT4 [PMID 14734786].
- Found in complexes with one another: GRM3, WNT5A [PMID 14734786].
- Found in complexes with one another: GRM3, WNT5B [PMID 14734786].
- Found in complexes with one another: GRM3, WNT6 [PMID 14734786].
- Found in complexes with one another: GRM3, WNT7A [PMID 14734786].
- Found in complexes with one another: GRM3, WNT7B [PMID 14734786].
- Found in complexes with one another: GRM3, WNT8A [PMID 14734786].
- Found in complexes with one another: GRM3, WNT8B [PMID 14734786].
- Found in complexes with one another: GRM3, WNT9A [PMID 14734786].
- Found in complexes with one another: GRM3, WNT9B [PMID 14734786].
- Found in complexes with one another: GNAI1, GNB3, GNGT2, GRM4 [PMID 14734786].
- Found in complexes with one another: GNAI2, GNB5, GRM4 [PMID 14734786].
- Found in complexes with one another: AGT, GRM4 [PMID 14734786].
- Found in complexes with one another: AREG, GRM4 [PMID 14734786].
- Found in complexes with one another: AVP, GRM4 [PMID 14734786].
- Found in complexes with one another: BDNF, GRM4 [PMID 14734786].
- Found in complexes with one another: BMP10, GRM4 [PMID 14734786].
- Found in complexes with one another: BMP15, GRM4 [PMID 14734786].
- Found in complexes with one another: BMP2, GRM4 [PMID 14734786].
- Found in complexes with one another: BMP3, GRM4 [PMID 14734786].
- Found in complexes with one another: BMP4, GRM4 [PMID 14734786].
- Found in complexes with one another: BMP5, GRM4 [PMID 14734786].
- Found in complexes with one another: BMP6, GRM4 [PMID 14734786].
- Found in complexes with one another: BMP7, GRM4 [PMID 14734786].
- Found in complexes with one another: BMP8B, GRM4 [PMID 14734786].
- Found in complexes with one another: BTC, GRM4 [PMID 14734786].
- Found in complexes with one another: CALCA, GRM4 [PMID 14734786].
- Found in complexes with one another: CALCB, GRM4 [PMID 14734786].
- Found in complexes with one another: CCK, GRM4 [PMID 14734786].
- Found in complexes with one another: CD40LG, GRM4 [PMID 14734786].
- Found in complexes with one another: CD80, GRM4 [PMID 14734786].
- Found in complexes with one another: CD86, GRM4 [PMID 14734786].
- Found in complexes with one another: CGA, GRM4 [PMID 14734786].
- Found in complexes with one another: CRH, GRM4 [PMID 14734786].
- Found in complexes with one another: CSF2, GRM4 [PMID 14734786].
- Found in complexes with one another: CSF3, GRM4 [PMID 14734786].
- Found in complexes with one another: CXCL8, GRM4 [PMID 14734786].
- Found in complexes with one another: DBI, GRM4 [PMID 14734786].
- Found in complexes with one another: DHH, GRM4 [PMID 14734786].
- Found in complexes with one another: DLL1, GRM4 [PMID 14734786].
- Found in complexes with one another: DLL3, GRM4 [PMID 14734786].
- Found in complexes with one another: DLL4, GRM4 [PMID 14734786].
- Found in complexes with one another: EDN1, GRM4 [PMID 14734786].
- Found in complexes with one another: EDN2, GRM4 [PMID 14734786].
- Found in complexes with one another: EDN3, GRM4 [PMID 14734786].
- Found in complexes with one another: EGF, GRM4 [PMID 14734786].
- Found in complexes with one another: EPO, GRM4 [PMID 14734786].
- Found in complexes with one another: EREG, GRM4 [PMID 14734786].
- Found in complexes with one another: FASLG, GRM4 [PMID 14734786].
- Found in complexes with one another: FGF1, GRM4 [PMID 14734786].
- Found in complexes with one another: FGF10, GRM4 [PMID 14734786].
- Found in complexes with one another: FGF11, GRM4 [PMID 14734786].
- Found in complexes with one another: FGF13, GRM4 [PMID 14734786].
- Found in complexes with one another: FGF14, GRM4 [PMID 14734786].
- Found in complexes with one another: FGF16, GRM4 [PMID 14734786].
- Found in complexes with one another: FGF17, GRM4 [PMID 14734786].
- Found in complexes with one another: FGF18, GRM4 [PMID 14734786].
- Found in complexes with one another: FGF19, GRM4 [PMID 14734786].
- Found in complexes with one another: FGF2, GRM4 [PMID 14734786].
- Found in complexes with one another: FGF20, GRM4 [PMID 14734786].
- Found in complexes with one another: FGF21, GRM4 [PMID 14734786].
- Found in complexes with one another: FGF22, GRM4 [PMID 14734786].
- Found in complexes with one another: FGF23, GRM4 [PMID 14734786].
- Found in complexes with one another: FGF3, GRM4 [PMID 14734786].
- Found in complexes with one another: FGF4, GRM4 [PMID 14734786].
- Found in complexes with one another: FGF5, GRM4 [PMID 14734786].
- Found in complexes with one another: FGF6, GRM4 [PMID 14734786].
- Found in complexes with one another: FGF7, GRM4 [PMID 14734786].
- Found in complexes with one another: FGF8, GRM4 [PMID 14734786].
- Found in complexes with one another: FGF9, GRM4 [PMID 14734786].
- Found in complexes with one another: FSHB, GRM4 [PMID 14734786].
- Found in complexes with one another: GAL, GRM4 [PMID 14734786].
- Found in complexes with one another: GAST, GRM4 [PMID 14734786].
- Found in complexes with one another: GCG, GRM4 [PMID 14734786].
- Found in complexes with one another: GDF10, GRM4 [PMID 14734786].
- Found in complexes with one another: GDF11, GRM4 [PMID 14734786].
- Found in complexes with one another: GDF2, GRM4 [PMID 14734786].
- Found in complexes with one another: GDF3, GRM4 [PMID 14734786].
- Found in complexes with one another: GDF5, GRM4 [PMID 14734786].
- Found in complexes with one another: GDF6, GRM4 [PMID 14734786].
- Found in complexes with one another: GDF7, GRM4 [PMID 14734786].
- Found in complexes with one another: GDF9, GRM4 [PMID 14734786].
- Found in complexes with one another: GDNF, GRM4 [PMID 14734786].
- Found in complexes with one another: GH1, GRM4 [PMID 14734786].
- Found in complexes with one another: GHRH, GRM4 [PMID 14734786].
- Found in complexes with one another: GIP, GRM4 [PMID 14734786].
- Found in complexes with one another: GNRH1, GRM4 [PMID 14734786].
- Found in complexes with one another: GRM4, GRP [PMID 14734786].
- Found in complexes with one another: GRM4, HBEGF [PMID 14734786].
- Found in complexes with one another: GRM4, HGF [PMID 14734786].
- Found in complexes with one another: GRM4, IFNA1 [PMID 14734786].
- Found in complexes with one another: GRM4, IFNA10 [PMID 14734786].
- Found in complexes with one another: GRM4, IFNA13 [PMID 14734786].
- Found in complexes with one another: GRM4, IFNA14 [PMID 14734786].
- Found in complexes with one another: GRM4, IFNA16 [PMID 14734786].
- Found in complexes with one another: GRM4, IFNA17 [PMID 14734786].
- Found in complexes with one another: GRM4, IFNA2 [PMID 14734786].
- Found in complexes with one another: GRM4, IFNA21 [PMID 14734786].
- Found in complexes with one another: GRM4, IFNA4 [PMID 14734786].
- Found in complexes with one another: GRM4, IFNA5 [PMID 14734786].
- Found in complexes with one another: GRM4, IFNA6 [PMID 14734786].
- Found in complexes with one another: GRM4, IFNA7 [PMID 14734786].
- Found in complexes with one another: GRM4, IFNA8 [PMID 14734786].
- Found in complexes with one another: GRM4, IFNB1 [PMID 14734786].
- Found in complexes with one another: GRM4, IFNG [PMID 14734786].
- Found in complexes with one another: GRM4, IFNW1 [PMID 14734786].
- Found in complexes with one another: GRM4, IGF1 [PMID 14734786].
- Found in complexes with one another: GRM4, IGF2 [PMID 14734786].
- Found in complexes with one another: GRM4, IHH [PMID 14734786].
- Found in complexes with one another: GRM4, IL10 [PMID 14734786].
- Found in complexes with one another: GRM4, IL11 [PMID 14734786].
- Found in complexes with one another: GRM4, IL12A [PMID 14734786].
- Found in complexes with one another: GRM4, IL12B [PMID 14734786].
- Found in complexes with one another: GRM4, IL13 [PMID 14734786].
- Found in complexes with one another: GRM4, IL15 [PMID 14734786].
- Found in complexes with one another: GRM4, IL16 [PMID 14734786].
- Found in complexes with one another: GRM4, IL17A [PMID 14734786].
- Found in complexes with one another: GRM4, IL18 [PMID 14734786].
- Found in complexes with one another: GRM4, IL1A [PMID 14734786].
- Found in complexes with one another: GRM4, IL1B [PMID 14734786].
- Found in complexes with one another: GRM4, IL3 [PMID 14734786].
- Found in complexes with one another: GRM4, IL4 [PMID 14734786].
- Found in complexes with one another: GRM4, IL5 [PMID 14734786].
- Found in complexes with one another: GRM4, IL6 [PMID 14734786].
- Found in complexes with one another: GRM4, IL7 [PMID 14734786].
- Found in complexes with one another: GRM4, IL9 [PMID 14734786].
- Found in complexes with one another: GRM4, INHA [PMID 14734786].
- Found in complexes with one another: GRM4, INHBA [PMID 14734786].
- Found in complexes with one another: GRM4, INHBB [PMID 14734786].
- Found in complexes with one another: GRM4, INHBC [PMID 14734786].
- Found in complexes with one another: GRM4, INHBE [PMID 14734786].
- Found in complexes with one another: GRM4, INS [PMID 14734786].
- Found in complexes with one another: GRM4, JAG1 [PMID 14734786].
- Found in complexes with one another: GRM4, JAG2 [PMID 14734786].
- Found in complexes with one another: GRM4, KITLG [PMID 14734786].
- Found in complexes with one another: GRM4, KNG1 [PMID 14734786].
- Found in complexes with one another: GRM4, LEP [PMID 14734786].
- Found in complexes with one another: GRM4, LHB [PMID 14734786].
- Found in complexes with one another: GRM4, LIF [PMID 14734786].
- Found in complexes with one another: GRM4, LTA [PMID 14734786].
- Found in complexes with one another: GRM4, MLN [PMID 14734786].
- Found in complexes with one another: GRM4, MSTN [PMID 14734786].
- Found in complexes with one another: GRM4, NDP [PMID 14734786].
- Found in complexes with one another: GRM4, NGF [PMID 14734786].
- Found in complexes with one another: GRM4, NODAL [PMID 14734786].
- Found in complexes with one another: GRM4, NPPA [PMID 14734786].
- Found in complexes with one another: GRM4, NPY [PMID 14734786].
- Found in complexes with one another: GRM4, NRG1 [PMID 14734786].
- Found in complexes with one another: GRM4, NRG2 [PMID 14734786].
- Found in complexes with one another: GRM4, NRG3 [PMID 14734786].
- Found in complexes with one another: GRM4, NRG4 [PMID 14734786].
- Found in complexes with one another: GRM4, NTF3 [PMID 14734786].
- Found in complexes with one another: GRM4, NTF4 [PMID 14734786].
- Found in complexes with one another: GRM4, OXT [PMID 14734786].
- Found in complexes with one another: GRM4, PDGFA [PMID 14734786].
- Found in complexes with one another: GRM4, PDGFB [PMID 14734786].
- Found in complexes with one another: GRM4, POMC [PMID 14734786].
- Found in complexes with one another: GRM4, PPY [PMID 14734786].
- Found in complexes with one another: GRM4, PRL [PMID 14734786].
- Found in complexes with one another: GRM4, PRLH [PMID 14734786].
- Found in complexes with one another: GRM4, PYY [PMID 14734786].
- Found in complexes with one another: GRM4, SCT [PMID 14734786].
- Found in complexes with one another: GRM4, SHH [PMID 14734786].
- Found in complexes with one another: GRM4, SST [PMID 14734786].
- Found in complexes with one another: GRM4, TAC1 [PMID 14734786].
- Found in complexes with one another: GRM4, TAC3 [PMID 14734786].
- Found in complexes with one another: GRM4, TGFA [PMID 14734786].
- Found in complexes with one another: GRM4, TGFB1 [PMID 14734786].
- Found in complexes with one another: GRM4, TGFB2 [PMID 14734786].
- Found in complexes with one another: GRM4, TGFB3 [PMID 14734786].
- Found in complexes with one another: GRM4, THPO [PMID 14734786].
- Found in complexes with one another: GRM4, TNF [PMID 14734786].
- Found in complexes with one another: GRM4, TNFSF10 [PMID 14734786].
- Found in complexes with one another: GRM4, TRH [PMID 14734786].
- Found in complexes with one another: GRM4, TSHB [PMID 14734786].
- Found in complexes with one another: GRM4, TXLNA [PMID 14734786].
- Found in complexes with one another: GRM4, VEGFA [PMID 14734786].
- Found in complexes with one another: GRM4, VEGFB [PMID 14734786].
- Found in complexes with one another: GRM4, VEGFC [PMID 14734786].
- Found in complexes with one another: GRM4, VEGFD [PMID 14734786].
- Found in complexes with one another: GRM4, VIP [PMID 14734786].
- Found in complexes with one another: GRM4, WNT1 [PMID 14734786].
- Found in complexes with one another: GRM4, WNT10A [PMID 14734786].
- Found in complexes with one another: GRM4, WNT10B [PMID 14734786].
- Found in complexes with one another: GRM4, WNT11 [PMID 14734786].
- Found in complexes with one another: GRM4, WNT16 [PMID 14734786].
- Found in complexes with one another: GRM4, WNT2 [PMID 14734786].
- Found in complexes with one another: GRM4, WNT2B [PMID 14734786].
- Found in complexes with one another: GRM4, WNT3 [PMID 14734786].
- Found in complexes with one another: GRM4, WNT3A [PMID 14734786].
- Found in complexes with one another: GRM4, WNT4 [PMID 14734786].
- Found in complexes with one another: GRM4, WNT5A [PMID 14734786].
- Found in complexes with one another: GRM4, WNT5B [PMID 14734786].
- Found in complexes with one another: GRM4, WNT6 [PMID 14734786].
- Found in complexes with one another: GRM4, WNT7A [PMID 14734786].
- Found in complexes with one another: GRM4, WNT7B [PMID 14734786].
- Found in complexes with one another: GRM4, WNT8A [PMID 14734786].
- Found in complexes with one another: GRM4, WNT8B [PMID 14734786].
- Found in complexes with one another: GRM4, WNT9A [PMID 14734786].
- Found in complexes with one another: GRM4, WNT9B [PMID 14734786].
- Found in complexes with one another: GNAI1, GNB3, GNGT2, GRM5 [PMID 11672421, 14734786].
- Found in complexes with one another: GNAI2, GNB5, GRM5 [PMID 11672421, 14734786].
- Found in complexes with one another: AGT, GRM5 [PMID 14734786].
- Found in complexes with one another: AREG, GRM5 [PMID 14734786].
- Found in complexes with one another: AVP, GRM5 [PMID 14734786].
- Found in complexes with one another: BDNF, GRM5 [PMID 14734786].
- Found in complexes with one another: BMP10, GRM5 [PMID 14734786].
- Found in complexes with one another: BMP15, GRM5 [PMID 14734786].
- Found in complexes with one another: BMP2, GRM5 [PMID 14734786].
- Found in complexes with one another: BMP3, GRM5 [PMID 14734786].
- Found in complexes with one another: BMP4, GRM5 [PMID 14734786].
- Found in complexes with one another: BMP5, GRM5 [PMID 14734786].
- Found in complexes with one another: BMP6, GRM5 [PMID 14734786].
- Found in complexes with one another: BMP7, GRM5 [PMID 14734786].
- Found in complexes with one another: BMP8B, GRM5 [PMID 14734786].
- Found in complexes with one another: BTC, GRM5 [PMID 14734786].
- Found in complexes with one another: CALCA, GRM5 [PMID 14734786].
- Found in complexes with one another: CALCB, GRM5 [PMID 14734786].
- Found in complexes with one another: CCK, GRM5 [PMID 14734786].
- Found in complexes with one another: CD40LG, GRM5 [PMID 14734786].
- Found in complexes with one another: CD80, GRM5 [PMID 14734786].
- Found in complexes with one another: CD86, GRM5 [PMID 14734786].
- Found in complexes with one another: CGA, GRM5 [PMID 14734786].
- Found in complexes with one another: CRH, GRM5 [PMID 14734786].
- Found in complexes with one another: CSF2, GRM5 [PMID 14734786].
- Found in complexes with one another: CSF3, GRM5 [PMID 14734786].
- Found in complexes with one another: CXCL8, GRM5 [PMID 14734786].
- Found in complexes with one another: DBI, GRM5 [PMID 14734786].
- Found in complexes with one another: DHH, GRM5 [PMID 14734786].
- Found in complexes with one another: DLL1, GRM5 [PMID 14734786].
- Found in complexes with one another: DLL3, GRM5 [PMID 14734786].
- Found in complexes with one another: DLL4, GRM5 [PMID 14734786].
- Found in complexes with one another: EDN1, GRM5 [PMID 14734786].
- Found in complexes with one another: EDN2, GRM5 [PMID 14734786].
- Found in complexes with one another: EDN3, GRM5 [PMID 14734786].
- Found in complexes with one another: EGF, GRM5 [PMID 14734786].
- Found in complexes with one another: EPO, GRM5 [PMID 14734786].
- Found in complexes with one another: EREG, GRM5 [PMID 14734786].
- Found in complexes with one another: FASLG, GRM5 [PMID 14734786].
- Found in complexes with one another: FGF1, GRM5 [PMID 14734786].